Testosterone (part 2 of 4)
Mus musculus, Comparative Toxicogenomics Database, MeSH D013739

- CD38 affects the abundance of Testosterone (PMID 21840325)
- 1,2-dibromo-4-(1,2-dibromoethyl)cyclohexane inhibits the reaction [Testosterone deficiency results in increased expression of CD3G mRNA] (PMID 33848595)
- 1,2-dibromo-4-(1,2-dibromoethyl)cyclohexane inhibits the reaction [Testosterone deficiency results in increased expression of CD74 mRNA] (PMID 33848595)
- 1,2-dibromo-4-(1,2-dibromoethyl)cyclohexane inhibits the reaction [Testosterone deficiency results in decreased expression of CD8B1 mRNA] (PMID 33848595)
- 1,2-dibromo-4-(1,2-dibromoethyl)cyclohexane inhibits the reaction [Testosterone deficiency results in increased expression of CDC14A mRNA] (PMID 33848595)
- 1,2-dibromo-4-(1,2-dibromoethyl)cyclohexane inhibits the reaction [Testosterone deficiency results in increased expression of CDC42EP5 mRNA] (PMID 33848595)
- 1,2-dibromo-4-(1,2-dibromoethyl)cyclohexane inhibits the reaction [Testosterone deficiency results in decreased expression of CDCP3 mRNA] (PMID 33848595)
- 1,2-dibromo-4-(1,2-dibromoethyl)cyclohexane inhibits the reaction [Testosterone deficiency results in increased expression of CDK19OS mRNA] (PMID 33848595)
- 1,2-dibromo-4-(1,2-dibromoethyl)cyclohexane inhibits the reaction [Testosterone deficiency results in decreased expression of CDKN1A mRNA] (PMID 33848595)
- Testosterone metabolite inhibits the reaction [1,4-bis(2-(3,5-dichloropyridyloxy))benzene inhibits the reaction [FOXO1 protein binds to CDKN1A promoter]] (PMID 24769335)
- 1,2-dibromo-4-(1,2-dibromoethyl)cyclohexane inhibits the reaction [Testosterone deficiency results in decreased expression of CDR2 mRNA] (PMID 33848595)
- 1,2-dibromo-4-(1,2-dibromoethyl)cyclohexane inhibits the reaction [Testosterone deficiency results in decreased expression of CDV3 mRNA] (PMID 33848595)
- 1,2-dibromo-4-(1,2-dibromoethyl)cyclohexane inhibits the reaction [Testosterone deficiency results in decreased expression of CELA1 mRNA] (PMID 33848595)
- CGA protein results in increased abundance of Testosterone (PMID 34768887)
- CGA protein results in increased secretion of Testosterone (PMID 35259346)
- mono-(2-ethylhexyl)phthalate inhibits the reaction [CGA protein results in increased abundance of Testosterone] (PMID 34768887)
- 1-Methyl-3-isobutylxanthine promotes the reaction [CGB3 protein results in increased secretion of Testosterone] (PMID 26377646)
- Atrazine inhibits the reaction [CGB3 protein results in increased secretion of Testosterone] (PMID 26377646)
- CGB3 protein results in increased abundance of Testosterone (PMID 23591565)
- CGB3 protein results in increased secretion of Testosterone (PMID 26377646)
- CGB3 results in increased abundance of Testosterone (PMID 21679748)
- PRL7D1 affects the reaction [CGB3 results in increased abundance of Testosterone] (PMID 21679748)
- PRL7D1 mutant form inhibits the reaction [[PRL co-treated with CGB3] results in increased abundance of Testosterone] (PMID 21679748)
- [PRL co-treated with CGB3] results in increased abundance of Testosterone (PMID 21679748)
- U 0126 inhibits the reaction [CGB3 protein results in increased secretion of Testosterone] (PMID 26377646)
- 1,2-dibromo-4-(1,2-dibromoethyl)cyclohexane inhibits the reaction [Testosterone deficiency results in decreased expression of CHAC1 mRNA] (PMID 33848595)
- 1,2-dibromo-4-(1,2-dibromoethyl)cyclohexane inhibits the reaction [Testosterone deficiency results in increased expression of CIRBP mRNA] (PMID 33848595)
- 1,2-dibromo-4-(1,2-dibromoethyl)cyclohexane inhibits the reaction [Testosterone deficiency results in decreased expression of CITED2 mRNA] (PMID 33848595)
- 1,2-dibromo-4-(1,2-dibromoethyl)cyclohexane inhibits the reaction [Testosterone deficiency results in increased expression of CLN3 mRNA] (PMID 33848595)
- 1,2-dibromo-4-(1,2-dibromoethyl)cyclohexane inhibits the reaction [Testosterone deficiency results in decreased expression of CMTM4 mRNA] (PMID 33848595)
- 1,2-dibromo-4-(1,2-dibromoethyl)cyclohexane inhibits the reaction [Testosterone deficiency results in decreased expression of COL20A1 mRNA] (PMID 33848595)
- 1,2-dibromo-4-(1,2-dibromoethyl)cyclohexane inhibits the reaction [Testosterone deficiency results in decreased expression of COPZ2 mRNA] (PMID 33848595)
- 1,2-dibromo-4-(1,2-dibromoethyl)cyclohexane inhibits the reaction [Testosterone deficiency results in increased expression of CP mRNA] (PMID 33848595)
- 1,2-dibromo-4-(1,2-dibromoethyl)cyclohexane inhibits the reaction [Testosterone deficiency results in decreased expression of CRELD2 mRNA] (PMID 33848595)
- 1,2-dibromo-4-(1,2-dibromoethyl)cyclohexane inhibits the reaction [Testosterone deficiency results in increased expression of CRYM mRNA] (PMID 33848595)
- 1,2-dibromo-4-(1,2-dibromoethyl)cyclohexane inhibits the reaction [Testosterone deficiency results in increased expression of CTSH mRNA] (PMID 33848595)
- 1,2-dibromo-4-(1,2-dibromoethyl)cyclohexane inhibits the reaction [Testosterone deficiency results in increased expression of CXADR mRNA] (PMID 33848595)
- CYB5A affects the abundance of Testosterone (PMID 20430864)
- CYP11A1 protein affects the chemical synthesis of Testosterone (PMID 15932923)
- CYP17A1 protein affects the chemical synthesis of Testosterone (PMID 15932923)
- Disulfiram inhibits the reaction [[FSHB protein co-treated with LHB protein co-treated with Testosterone] results in increased expression of CYP17A1 mRNA] (PMID 22285649)
- [FSHB protein co-treated with LHB protein co-treated with Testosterone] results in increased expression of CYP17A1 mRNA (PMID 22285649)
- [Lipopolysaccharides results in decreased expression of CYP17A1 protein] which results in decreased abundance of Testosterone (PMID 8828518)
- [[titanium dioxide results in decreased expression of CYP17A1 mRNA] co-treated with [titanium dioxide results in decreased expression of HSD17B10 mRNA]] results in increased chemical synthesis of Testosterone (PMID 24241477)
- Tretinoin inhibits the reaction [[FSHB protein co-treated with LHB protein co-treated with Testosterone] results in increased expression of CYP17A1 mRNA] (PMID 22285649)
- Disulfiram inhibits the reaction [[FSHB protein co-treated with LHB protein co-treated with Testosterone] results in increased expression of CYP19A1 mRNA] (PMID 22285649)
- [FSHB protein co-treated with LHB protein co-treated with Testosterone] results in increased expression of CYP19A1 mRNA (PMID 22285649)
- [Leuprolide co-treated with Testosterone] results in decreased expression of CYP19A1 mRNA (PMID 16032706)
- [titanium dioxide results in increased expression of CYP19A1 mRNA] which results in increased metabolism of Testosterone (PMID 24241477)
- CYP2A4 protein results in increased metabolism of Testosterone (PMID 10490589)
- Testosterone metabolite inhibits the reaction [1,4-bis(2-(3,5-dichloropyridyloxy))benzene promotes the reaction [NR1I3 protein binds to CYP2B10 promoter]] (PMID 24769335)
- 1,2-dibromo-4-(1,2-dibromoethyl)cyclohexane inhibits the reaction [Testosterone deficiency results in increased expression of DAPK1 mRNA] (PMID 33848595)
- 1,2-dibromo-4-(1,2-dibromoethyl)cyclohexane inhibits the reaction [Testosterone deficiency results in increased expression of DBP mRNA] (PMID 33848595)
- 1,2-dibromo-4-(1,2-dibromoethyl)cyclohexane inhibits the reaction [Testosterone deficiency results in decreased expression of DEFB1 mRNA] (PMID 33848595)
- 1,2-dibromo-4-(1,2-dibromoethyl)cyclohexane inhibits the reaction [Testosterone deficiency results in decreased expression of DEFB10 mRNA] (PMID 33848595)
- 1,2-dibromo-4-(1,2-dibromoethyl)cyclohexane inhibits the reaction [Testosterone deficiency results in decreased expression of DEFB2 mRNA] (PMID 33848595)
- 1,2-dibromo-4-(1,2-dibromoethyl)cyclohexane inhibits the reaction [Testosterone deficiency results in decreased expression of DEFB50 mRNA] (PMID 33848595)
- 1,2-dibromo-4-(1,2-dibromoethyl)cyclohexane inhibits the reaction [Testosterone deficiency results in decreased expression of DERL3 mRNA] (PMID 33848595)
- 1,2-dibromo-4-(1,2-dibromoethyl)cyclohexane inhibits the reaction [Testosterone deficiency results in decreased expression of DGKA mRNA] (PMID 33848595)
- 1,2-dibromo-4-(1,2-dibromoethyl)cyclohexane inhibits the reaction [Testosterone deficiency results in increased expression of DIPK2A mRNA] (PMID 33848595)
- 1,2-dibromo-4-(1,2-dibromoethyl)cyclohexane inhibits the reaction [Testosterone deficiency results in decreased expression of DNAAF3 mRNA] (PMID 33848595)
- 1,2-dibromo-4-(1,2-dibromoethyl)cyclohexane inhibits the reaction [Testosterone deficiency results in decreased expression of DNAJC3 mRNA] (PMID 33848595)
- 1,2-dibromo-4-(1,2-dibromoethyl)cyclohexane inhibits the reaction [Testosterone deficiency results in decreased expression of DOC2B mRNA] (PMID 33848595)
- 1,2-dibromo-4-(1,2-dibromoethyl)cyclohexane inhibits the reaction [Testosterone deficiency results in decreased expression of DPAGT1 mRNA] (PMID 33848595)
- 1,2-dibromo-4-(1,2-dibromoethyl)cyclohexane inhibits the reaction [Testosterone deficiency results in increased expression of DRAM2 mRNA] (PMID 33848595)
- 1,2-dibromo-4-(1,2-dibromoethyl)cyclohexane inhibits the reaction [Testosterone deficiency results in decreased expression of DUSP23 mRNA] (PMID 33848595)
- 1,2-dibromo-4-(1,2-dibromoethyl)cyclohexane inhibits the reaction [Testosterone deficiency results in decreased expression of E2F1 mRNA] (PMID 33848595)
- 1,2-dibromo-4-(1,2-dibromoethyl)cyclohexane inhibits the reaction [Testosterone deficiency results in increased expression of EFNA1 mRNA] (PMID 33848595)
- 1,2-dibromo-4-(1,2-dibromoethyl)cyclohexane inhibits the reaction [Testosterone deficiency results in increased expression of ELF1 mRNA] (PMID 33848595)
- 1,2-dibromo-4-(1,2-dibromoethyl)cyclohexane inhibits the reaction [Testosterone deficiency results in increased expression of EMP2 mRNA] (PMID 33848595)
- ESR1 protein results in decreased abundance of Testosterone (PMID 20833731)
- 1,2-dibromo-4-(1,2-dibromoethyl)cyclohexane inhibits the reaction [Testosterone deficiency results in increased expression of ETFBKMT mRNA] (PMID 33848595)
- 1,2-dibromo-4-(1,2-dibromoethyl)cyclohexane inhibits the reaction [Testosterone deficiency results in decreased expression of EXTL1 mRNA] (PMID 33848595)
- 1,2-dibromo-4-(1,2-dibromoethyl)cyclohexane inhibits the reaction [Testosterone deficiency results in increased expression of FABP5 mRNA] (PMID 33848595)
- 1,2-dibromo-4-(1,2-dibromoethyl)cyclohexane inhibits the reaction [Testosterone deficiency results in decreased expression of FAH mRNA] (PMID 33848595)
- 1,2-dibromo-4-(1,2-dibromoethyl)cyclohexane inhibits the reaction [Testosterone deficiency results in decreased expression of FAM46A mRNA] (PMID 33848595)
- Testosterone inhibits the reaction [Testosterone deficiency results in increased expression of FBXO32 mRNA] (PMID 21045173)
- Flutamide inhibits the reaction [Testosterone results in increased expression of FGF8 mRNA] (PMID 16723184)
- 1,2-dibromo-4-(1,2-dibromoethyl)cyclohexane inhibits the reaction [Testosterone deficiency results in decreased expression of FKBP11 mRNA] (PMID 33848595)
- 1,2-dibromo-4-(1,2-dibromoethyl)cyclohexane inhibits the reaction [Testosterone deficiency results in decreased expression of FKBP5 mRNA] (PMID 33848595)
- Testosterone metabolite inhibits the reaction [1,4-bis(2-(3,5-dichloropyridyloxy))benzene inhibits the reaction [FOXO1 protein binds to FOXO1 promoter]] (PMID 24769335, 24769335)
- Testosterone metabolite inhibits the reaction [1,4-bis(2-(3,5-dichloropyridyloxy))benzene inhibits the reaction [FOXO1 protein binds to G6PC1 promoter]] (PMID 24769335)
- Testosterone results in increased activity of and results in increased localization of FOXO3 protein (PMID 20032061)
- Aminoglutethimide inhibits the reaction [[FSHB protein co-treated with LHB protein co-treated with Testosterone] results in increased abundance of Acetaldehyde] (PMID 22285649)
- Disulfiram inhibits the reaction [[FSHB protein co-treated with LHB protein co-treated with Testosterone] results in increased expression of FSHR mRNA] (PMID 22285649)
- Disulfiram inhibits the reaction [[FSHB protein co-treated with LHB protein co-treated with Testosterone] results in increased expression of LHCGR mRNA] (PMID 22285649)
- [FSHB protein co-treated with LHB protein co-treated with Testosterone] results in increased abundance of Acetaldehyde (PMID 22285649)
- [FSHB protein co-treated with LHB protein co-treated with Testosterone] results in increased expression of FSHR mRNA (PMID 22285649)
- [FSHB protein co-treated with LHB protein co-treated with Testosterone] results in increased expression of LHCGR mRNA (PMID 22285649)
- Tretinoin inhibits the reaction [Disulfiram inhibits the reaction [[FSHB protein co-treated with LHB protein co-treated with Testosterone] results in increased expression of LHCGR mRNA]] (PMID 22285649)
- [Leuprolide co-treated with Testosterone] results in decreased expression of FSHR mRNA (PMID 16032706)
- FST mutant form inhibits the reaction [Testosterone results in increased expression of MYH2 protein] (PMID 22138414)
- 1,2-dibromo-4-(1,2-dibromoethyl)cyclohexane inhibits the reaction [Testosterone deficiency results in increased expression of GAB1 mRNA] (PMID 33848595)
- 1,2-dibromo-4-(1,2-dibromoethyl)cyclohexane inhibits the reaction [Testosterone deficiency results in decreased expression of GALE mRNA] (PMID 33848595)
- 1,2-dibromo-4-(1,2-dibromoethyl)cyclohexane inhibits the reaction [Testosterone deficiency results in decreased expression of GBF1 mRNA] (PMID 33848595)
- 1,2-dibromo-4-(1,2-dibromoethyl)cyclohexane inhibits the reaction [Testosterone deficiency results in increased expression of GMPR mRNA] (PMID 33848595)
- 1,2-dibromo-4-(1,2-dibromoethyl)cyclohexane inhibits the reaction [Testosterone deficiency results in decreased expression of GOLGA3 mRNA] (PMID 33848595)
- 1,2-dibromo-4-(1,2-dibromoethyl)cyclohexane inhibits the reaction [Testosterone deficiency results in decreased expression of GPR155 mRNA] (PMID 33848595)
- 1,2-dibromo-4-(1,2-dibromoethyl)cyclohexane inhibits the reaction [Testosterone deficiency results in increased expression of GPRASP2 mRNA] (PMID 33848595)
- 1,2-dibromo-4-(1,2-dibromoethyl)cyclohexane inhibits the reaction [Testosterone deficiency results in decreased expression of GPX3 mRNA] (PMID 33848595)
- 1,2-dibromo-4-(1,2-dibromoethyl)cyclohexane inhibits the reaction [Testosterone deficiency results in decreased expression of GRHPR mRNA] (PMID 33848595)
- 1,2-dibromo-4-(1,2-dibromoethyl)cyclohexane inhibits the reaction [Testosterone deficiency results in increased expression of GSTT1 mRNA] (PMID 33848595)
- 1,2-dibromo-4-(1,2-dibromoethyl)cyclohexane inhibits the reaction [Testosterone deficiency results in increased expression of GSTT3 mRNA] (PMID 33848595)
- 1,2-dibromo-4-(1,2-dibromoethyl)cyclohexane inhibits the reaction [Testosterone deficiency results in decreased expression of H13 mRNA] (PMID 33848595)
- 1,2-dibromo-4-(1,2-dibromoethyl)cyclohexane inhibits the reaction [Testosterone deficiency results in increased expression of HAVCR1 mRNA] (PMID 33848595)
- 1,2-dibromo-4-(1,2-dibromoethyl)cyclohexane inhibits the reaction [Testosterone deficiency results in decreased expression of HERPUD1 mRNA] (PMID 33848595)
- HSD17B1 protein affects the chemical synthesis of Testosterone (PMID 15932923)
- HSD17B12 protein results in increased chemical synthesis of Testosterone (PMID 17641292)
- HSD17B3 protein affects the chemical synthesis of Testosterone (PMID 15932923)
- HSD17B3 protein results in increased chemical synthesis of Testosterone (PMID 17158782)
- [chromium hexavalent ion results in decreased expression of HSD3B1 protein] which results in decreased abundance of Testosterone (PMID 39121936)
- HSD3B1 protein affects the chemical synthesis of Testosterone (PMID 15932923)
- 1,2-dibromo-4-(1,2-dibromoethyl)cyclohexane inhibits the reaction [Testosterone deficiency results in decreased expression of HSPH1 mRNA] (PMID 33848595)
- Testosterone inhibits the reaction [Testosterone deficiency results in decreased expression of IDH3A mRNA] (PMID 21045173)
- Testosterone inhibits the reaction [Testosterone deficiency results in decreased expression of IGF1 mRNA] (PMID 21045173)
- 1,2-dibromo-4-(1,2-dibromoethyl)cyclohexane inhibits the reaction [Testosterone deficiency results in increased expression of IGSF3 mRNA] (PMID 33848595)
- 1,2-dibromo-4-(1,2-dibromoethyl)cyclohexane inhibits the reaction [Testosterone deficiency results in increased expression of IL15 mRNA] (PMID 33848595)
- Testosterone inhibits the reaction [INS1 protein results in increased transport of Glucose] (PMID 18615583)
- 1,2-dibromo-4-(1,2-dibromoethyl)cyclohexane inhibits the reaction [Testosterone deficiency results in decreased expression of IQGAP2 mRNA] (PMID 33848595)
- 1,2-dibromo-4-(1,2-dibromoethyl)cyclohexane inhibits the reaction [Testosterone deficiency results in decreased expression of KBTBD13 mRNA] (PMID 33848595)
- Testosterone inhibits the reaction [Testosterone deficiency results in decreased expression of KCNG4 mRNA] (PMID 21045173)
- 1,2-dibromo-4-(1,2-dibromoethyl)cyclohexane inhibits the reaction [Testosterone deficiency results in decreased expression of KCNK3 mRNA] (PMID 33848595)
- 1,2-dibromo-4-(1,2-dibromoethyl)cyclohexane inhibits the reaction [Testosterone deficiency results in decreased expression of KDELR3 mRNA] (PMID 33848595)
- 1,2-dibromo-4-(1,2-dibromoethyl)cyclohexane inhibits the reaction [Testosterone deficiency results in increased expression of KRT23 mRNA] (PMID 33848595)
- 1,2-dibromo-4-(1,2-dibromoethyl)cyclohexane inhibits the reaction [Testosterone deficiency results in increased expression of LDAF1 mRNA] (PMID 33848595)
- alpha-cyano-(3,4-dihydroxy)-N-benzylcinnamide affects the reaction [LEP protein affects the secretion of Testosterone] (PMID 24502529)
- LEP protein affects the secretion of Testosterone (PMID 24502529)
- SOCS3 protein affects the reaction [LEP protein affects the secretion of Testosterone] (PMID 24502529)
- LHB protein results in increased abundance of Testosterone (PMID 11466222, 19699292)
- Phthalic Acids inhibits the reaction [LHB protein results in increased abundance of Testosterone] (PMID 19699292)
- [Leuprolide co-treated with Testosterone] results in decreased expression of LHCGR mRNA (PMID 16032706)
- LHCGR affects the susceptibility to Testosterone (PMID 20164437)
- LHCGR protein results in increased abundance of Testosterone (PMID 15514086)
- 1,2-dibromo-4-(1,2-dibromoethyl)cyclohexane inhibits the reaction [Testosterone deficiency results in increased expression of LIMK2 mRNA] (PMID 33848595)
- 1,2-dibromo-4-(1,2-dibromoethyl)cyclohexane inhibits the reaction [Testosterone deficiency results in increased expression of LTB mRNA] (PMID 33848595)
- 1,2-dibromo-4-(1,2-dibromoethyl)cyclohexane inhibits the reaction [Testosterone deficiency results in increased expression of LYZL4 mRNA] (PMID 33848595)
- 1,2-dibromo-4-(1,2-dibromoethyl)cyclohexane inhibits the reaction [Testosterone deficiency results in decreased expression of MACROD1 mRNA] (PMID 33848595)
- 1,2-dibromo-4-(1,2-dibromoethyl)cyclohexane inhibits the reaction [Testosterone deficiency results in increased expression of MAML2 mRNA] (PMID 33848595)
- MAMLD1 affects the abundance of Testosterone (PMID 21559465)
- 1,2-dibromo-4-(1,2-dibromoethyl)cyclohexane inhibits the reaction [Testosterone deficiency results in decreased expression of MAP3K21 mRNA] (PMID 33848595)
- 1,2-dibromo-4-(1,2-dibromoethyl)cyclohexane inhibits the reaction [Testosterone deficiency results in decreased expression of MAST2 mRNA] (PMID 33848595)
- 1,2-dibromo-4-(1,2-dibromoethyl)cyclohexane inhibits the reaction [Testosterone deficiency results in increased expression of MCC mRNA] (PMID 33848595)
- bicalutamide inhibits the reaction [Testosterone results in increased expression of MET mRNA] (PMID 11139396, 17371283)
- CB 3717 inhibits the reaction [Testosterone results in increased expression of MET mRNA] (PMID 11139396)
- Folic Acid inhibits the reaction [Testosterone results in increased expression of MET mRNA] (PMID 11139396)
- Testosterone inhibits the reaction [CB 3717 results in increased expression of MET mRNA] (PMID 11139396)
- Testosterone inhibits the reaction [Folic Acid results in increased expression of MET mRNA] (PMID 11139396)
- 1,2-dibromo-4-(1,2-dibromoethyl)cyclohexane inhibits the reaction [Testosterone deficiency results in decreased expression of MFSD13B mRNA] (PMID 33848595)
- 1,2-dibromo-4-(1,2-dibromoethyl)cyclohexane inhibits the reaction [Testosterone deficiency results in increased expression of MFSD9 mRNA] (PMID 33848595)
- 1,2-dibromo-4-(1,2-dibromoethyl)cyclohexane inhibits the reaction [Testosterone deficiency results in decreased expression of MPP3 mRNA] (PMID 33848595)
- 1,2-dibromo-4-(1,2-dibromoethyl)cyclohexane inhibits the reaction [Testosterone deficiency results in increased expression of MRE11A mRNA] (PMID 33848595)
- 1,2-dibromo-4-(1,2-dibromoethyl)cyclohexane inhibits the reaction [Testosterone deficiency results in decreased expression of MROH4 mRNA] (PMID 33848595)
- 1,2-dibromo-4-(1,2-dibromoethyl)cyclohexane inhibits the reaction [Testosterone deficiency results in increased expression of MS4A7 mRNA] (PMID 33848595)
- 1,2-dibromo-4-(1,2-dibromoethyl)cyclohexane inhibits the reaction [Testosterone deficiency results in decreased expression of MSMB mRNA] (PMID 33848595)
- Testosterone inhibits the reaction [Testosterone deficiency results in decreased expression of MSTN mRNA] (PMID 21045173)
- 1,2-dibromo-4-(1,2-dibromoethyl)cyclohexane inhibits the reaction [Testosterone deficiency results in decreased expression of MTHFD2 mRNA] (PMID 33848595)
- Testosterone affects the reaction [Testosterone deficiency affects the expression of MYH1 mRNA] (PMID 21045173)
- Testosterone affects the reaction [Testosterone deficiency results in increased expression of MYH2 mRNA] (PMID 21045173)
- Testosterone affects the reaction [Testosterone deficiency results in increased expression of MYH4 mRNA] (PMID 21045173)
- Testosterone affects the reaction [Testosterone deficiency affects the expression of MYH7B mRNA] (PMID 21045173)
- 1,2-dibromo-4-(1,2-dibromoethyl)cyclohexane inhibits the reaction [Testosterone deficiency results in increased expression of NCKAP5 mRNA] (PMID 33848595)
- 1,2-dibromo-4-(1,2-dibromoethyl)cyclohexane inhibits the reaction [Testosterone deficiency results in increased expression of NFIB mRNA] (PMID 33848595)
- 1,2-dibromo-4-(1,2-dibromoethyl)cyclohexane inhibits the reaction [Testosterone deficiency results in increased expression of NHSL3 mRNA] (PMID 33848595)
- 1,2-dibromo-4-(1,2-dibromoethyl)cyclohexane inhibits the reaction [Testosterone deficiency results in decreased expression of NKX2-6 mRNA] (PMID 33848595)
